Automatic matches of the figure's words to Homo sapiens gene names (unchecked): MAPK3, MAPK1, EFNB1, TCF23, MAPK12, MAPK13, MAPK14, MAPK8, PRKCA, FEZF2, MAPK11, PRKD3, PLCG1, PRKCB, PRKCQ, PLCG2, JUN, RAF1, VEGFB, MAPK9, KDR, PRKCI, PRKCZ, VEGFA, MAPK10, PRKCD, PRKCE, PRKCG, NRAS, PGF, VEGFC, PRKCH, VEGFD, KRAS, HRAS

Caption: (A) The experimental design for iTRAQ proteomic analysis. (B) Illustration of VEGF signalling pathway in condylar cartilage according to the proteomic results.
Paper: Identification of the vascular endothelial growth factor signalling pathway by quantitative proteomic analysis of rat condylar cartilage. Liting Jiang, et al. FEBS Open Bio. 2017 Jan;7(1):44-53. PMC5221432, Figure 1
Pathway figure: The experimental design for iTRAQ proteomic analysis
